Regulon: LiuR regulon
Organism: Mesorhizobium loti MAFF303099
Source: RegPrecise 3
Regulator type: Transcription factor
Regulation mode: repressor
Size: 18 genes in 6 operons
Method: comparative genomics reconstruction; positions are relative to the first gene's start codon
Biological process: Branched-chain amino acid degradation
Regulator family: MerR
Regulator locus tag: mlr5623, mll1317
Regulog: LiuR - Rhizobiales

Regulated operons:
Operon acdH2-echH
  Site: TTTGACGTTTACGTAAAA at -109 (score 6.5)
  acdH2 (mlr7452): Acyl-CoA dehydrogenase (EC 1.3.99.3)
  echH (mlr7453): Enoyl-CoA hydratase (EC 4.2.1.17)
Operon mdh-sucC-mll4305-mll4304-sucD-mll4302-sucA-sucB
  Site: TTTGACGTTTACGTAAGT at -203 (score 5.8)
  mdh (mll4308): Malate dehydrogenase (EC 1.1.1.37)
  sucC (mll4306): Succinyl-CoA ligase [ADP-forming] beta chain (EC 6.2.1.5)
  mll4305: Cupin 2 conserved barrel domain protein
  mll4304: hypothetical protein
  sucD (mll4303): Succinyl-CoA ligase [ADP-forming] alpha chain (EC 6.2.1.5)
  mll4302: hypothetical protein
  sucA (mll4301): 2-oxoglutarate dehydrogenase E1 component (EC 1.2.4.2)
  sucB (mll4300): Dihydrolipoamide succinyltransferase component (E2) of 2-oxoglutarate dehydrogenase complex (EC 2.3.1.61)
Operon liuR2
  Site: ATTGACGTAAACGTAAAA at -154 (score 5.6)
  liuR2 (mlr5623): Predicted transcriptional regulator LiuR of leucine degradation pathway, MerR family
Operon PF09917
  Site: GCTTACGTTTGCGTAAGC at -69 (score 5.3)
  PF09917 (mll7718): Protein of unknown function, PF09917
Operon acdH-acdL-acdA-acdB-mlr5630
  Site: ATTGACGTTTACGCAAAC at -115 (score 6.1)
  acdH (mlr5624): Acyl-CoA dehydrogenase (EC 1.3.99.3)
  acdL (mlr5626): Butyryl-CoA dehydrogenase (EC 1.3.99.2)
  acdA (mlr5628): 3-ketoacyl-CoA thiolase (EC 2.3.1.16) @ Acetyl-CoA acetyltransferase (EC 2.3.1.9)
  acdB (mlr5629): Enoyl-CoA hydratase [isoleucine degradation] (EC 4.2.1.17) / 3-hydroxyacyl-CoA dehydrogenase (EC 1.1.1.35) / 3-hydroxybutyryl-CoA epimerase (EC 5.1.2.3)
  mlr5630: Predicted thioesterase
Operon liuR1
  Site: ATTGACTTTTACGTAAAT at -127 (score 5.3)
  liuR1 (mll1317): Predicted transcriptional regulator LiuR of leucine degradation pathway, MerR family
